Ortholog: MAD2L1-binding protein
KEGG ortholog K26093
Symbol: MAD2L1BP

Pathways:
* Cell cycle (map04110)

Functional classification:
* KEGG Orthology (KO) > Brite Hierarchies > Protein families: genetic information processing > Chromosome and associated proteins
* Chromosome and associated proteins > Eukaryotic type > Centromeric chromatin formation proteins > SAC (spindle assembly checkpoint) factors > Others

Genes in model organisms:
* Homo sapiens (human): MAD2L1BP
* Mus musculus (house mouse): Mad2l1bp
* Rattus norvegicus (rat): Mad2l1bp
* Danio rerio (zebrafish): mad2l1bp

References:
* Habu T et al. Identification of a MAD2-binding protein, CMT2, and its role in mitosis. EMBO J 21:6419-28 (2002) PMID:12456649
